Organism: Chlamydomonas reinhardtii (Chlamydomonas smithii)

Member: Ferredoxin--NADP reductase, chloroplastic, gene PETH, UniProt P53991, EC 1.18.1.2
  2 reduced [2Fe-2S]-[ferredoxin] + NADP(+) + H(+) = 2 oxidized [2Fe-2S]-[ferredoxin] + NADPH [RHEA:20125]
  Cofactors: FAD
  Location: Plastid, chloroplast stroma. Plastid, chloroplast thylakoid membrane; Peripheral membrane protein; Stromal side

Pathway: photosynthesis (energy metabolism) in Chlamydomonas reinhardtii (Chlamydomonas smithii).
